acetolactate synthase II small subunit
KEGG ortholog K11258
Symbol: ilvM
EC: 2.2.1.6

Reactions catalysed
  2-Acetolactate + CO2 <=> 2 Pyruvate (R00006)
  Pyruvate + Thiamin diphosphate <=> 2-(alpha-Hydroxyethyl)thiamine diphosphate + CO2 (R00014)
  (S)-2-Acetolactate + CO2 <=> 2 Pyruvate (R00226)
  (S)-2-Acetolactate + Thiamin diphosphate <=> 2-(alpha-Hydroxyethyl)thiamine diphosphate + Pyruvate (R04672)
  2-Oxobutanoate + 2-(alpha-Hydroxyethyl)thiamine diphosphate <=> (S)-2-Aceto-2-hydroxybutanoate + Thiamin diphosphate (R04673)
  Pyruvate + 2-Oxobutanoate <=> (S)-2-Aceto-2-hydroxybutanoate + CO2 (R08648)

Pathways
  Valine, leucine and isoleucine biosynthesis (map00290)
  Butanoate metabolism (map00650)
  C5-Branched dibasic acid metabolism (map00660)
  Pantothenate and CoA biosynthesis (map00770)
  Metabolic pathways (map01100)
  Biosynthesis of secondary metabolites (map01110)
  2-Oxocarboxylic acid metabolism (map01210)
  Biosynthesis of amino acids (map01230)

Modules
  Valine/isoleucine biosynthesis, pyruvate => valine / 2-oxobutanoate => isoleucine (M00019)
  Isoleucine biosynthesis, threonine => 2-oxobutanoate => isoleucine (M00570)

Functional classification
  Enzymes > 2. Transferases > 2.2  Transferring aldehyde or ketonic groups > 2.2.1  Transketolases and transaldolases > 2.2.1.6  acetolactate synthase

Genes in model organisms
  Escherichia coli K-12 MG1655: ilvM

Cross-references
  COG: COG3978
  GO: 0003984
